D-alanine biosynthesis in Rickettsia bellii (strain RML369-C)

Class: Amino-acid biosynthesis

Sub-pathway: D-alanine from L-alanine
Step 1 of 1: Alanine racemase, gene alr (RBE_1339), UniProt Q1RGU4, EC 5.1.1.1
  L-alanine = D-alanine [RHEA:20249]
  Cofactors: pyridoxal 5'-phosphate
  Evidence for the pathway: by sequence model
